MNXR183955: reaction in the MetaNetX namespace

Reaction: S-adenosyl-L-homocysteine (MNXM1102167) + H(+) (MNXM1) + CPD-18684 (MNXM744278) = S-adenosyl-L-methionine (MNXM1363767) + CPD-18683 (MNXM744193)
Mass and charge balanced.
EC numbers: 2.1.1.M15

The same reaction in each source database:
- ModelSEED rxn41281: S-Adenosyl-L-methionine + CPD-18683 = S-Adenosyl-homocysteine + H+ + CPD-18684
